Relations of Homo sapiens FZD10-AS1 in Comparative Toxicogenomics Database, through Pathway Commons

FZD10-AS1 is affected by bisphenol A [PMID 31601247]; valproic acid [PMID 25979313].